Relations of Homo sapiens CD46 in PhosphoSitePlus, through Pathway Commons

CD46 has its phosphorylation controlled by SRC [PMID 11901164, 15592455, 17360941, 18083107, 18180459, 19534553 and 11 more].